# Tryptamine
KEGG compound C00398
Also called: 3-(2-Aminoethyl)indole

[Properties]
* Formula: C10H12N2
* Exact mass: 160.1000
* Mol weight: 160.22

[Reactions]
* L-Tryptophan <=> Tryptamine + CO2 (R00685, EC 4.1.1.105, 4.1.1.28)
* Tryptamine + H2O + Oxygen <=> Indole-3-acetaldehyde + Ammonia + Hydrogen peroxide (R02173, EC 1.4.3.22, 1.4.3.4)
* S-Adenosyl-L-methionine + Tryptamine <=> S-Adenosyl-L-homocysteine + N-Methyltryptamine (R02174, EC 2.1.1.49)
* 3-alpha(S)-Strictosidine + H2O <=> Tryptamine + Secologanin (R03738, EC 3.5.99.13)
* Protoemetine + Tryptamine <=> Deoxytubulosine (R05895)
* Tryptamine <=> Physostigmine (R08481)
* Tryptamine <=> Harman (R08482)
* Tryptamine <=> Calligonine (R08483)
* Tryptamine <=> Harmaline (R08484)
* Tryptamine + Oxygen + NADPH <=> N-Hydroxyl-tryptamine + H2O + NADP+ (R08604, EC 1.14.13.-)
* Tryptamine + Reduced acceptor + Oxygen <=> 4-Hydroxytryptamine + Acceptor + H2O (R11912, EC 1.14.99.59)
* Tryptamine + [Reduced NADPH---hemoprotein reductase] + Oxygen <=> Serotonin + [Oxidized NADPH---hemoprotein reductase] + H2O (R12659, EC 1.14.14.186, 1.14.-.-)

[Pathways]
* Tryptophan metabolism (map00380)
* Indole alkaloid biosynthesis (map00901)
* Biosynthesis of plant secondary metabolites (map01060)
* Biosynthesis of alkaloids derived from shikimate pathway (map01063)
* Metabolic pathways (map01100)
* Biosynthesis of secondary metabolites (map01110)
* Neuroactive ligand-receptor interaction (map04080)

[Modules]
* Melatonin biosynthesis, plants, tryptophan => serotonin => melatonin (M00936)
* Psilocybin biosynthesis, tryptophan => psilocybin (M00962)
* Geissoschizine biosynthesis, tryptophan => geissoschizine (M00981)

[Classification]
* Phytochemical compounds > Alkaloids > Alkaloids derived from tryptophan and anthranilic acid > Indole alkaloids

[Cross-references]
* CAS: 61-54-1
* PubChem: 3688
* KNApSAcK: C00001434
* PDB-CCD: TSS[PDBj]
* NIKKAJI: J4.816J
